# TYE7 regulon (part 1 of 2)

Organism: Saccharomyces cerevisiae S288c
Source: YEASTRACT+
Targets: 4551 genes: 407 with DNA binding evidence, 4479 with expression evidence, 335 with both
Sign: positive means that the factor raises the gene's expression

DNA footprinting (direct evidence; Sato 1999, PMID 10606743). Strain S288c. Condition: YPD medium; mid-log phase. Genes bound (1):
ENO1

Chip-on-chip (direct evidence; Horak 2002, PMID 12464632). Strain S288c. Genes bound (21):
YSW1, SSB1, YFH1, SUB2, GIM4, IRC22, MNN1, PEX14, TIM10, STP2, EGH1, CWP2, RPS21A, PPA2, PAU19, NIP7, BDH1, IMD1, BNA4, ECM15, YNL284C-A

Chip-on-chip (direct evidence; Harbison 2004, PMID 15343339). Strain S288c. Genes bound (1):
YDR210C-C

ChIP (direct evidence; Servant 2012, PMID 22379133). Strain S288c. Condition: adenine depletion. Genes bound (1):
ENO1

ChIP-exo (direct evidence; Holland 2019, PMID 30976803). Strain CEN.PK 113-5D. Condition: Cells were cultivated in chemostats in nitrogen limited medium with a dilution rate of 0.1 h-1 at 30.C. Samples were collected after steady state was achieved for 48-60 h. Genes bound (24):
PGI1, PDI1, GLK1, ADP1, PGK1, TPI1, RML2, BMH1, TDH3, ENO1, ENO2, TDH2, CYC1, GPM1, FBA1, PDC1, CCW12, PFK2, ADH1, MAM3, CPA1, GCR1, CDC19, TDH1

Chip-on-chip (direct evidence; Horak 2002, PMID 12464632). Strain S288c. Condition: YPD medium; mid-log phase. Genes bound (42):
RTC2, MSI1, RRT12, PTP1, MSH5, EXP1, NUP84, NDE2, YDR042C, YDR131C, CWC15, YEA4, YGL230C, ATG1, LYS5, AZR1, YOR1, RPL40A, HIS5, PAN1, REE1, YUR1, YJR124C, YKL097C, MRT4,
TRM2, RSN1, YMR324C, LTO1, TOM7, PUS1, YPR089W, BDH2, NUP60, SEN34, YAR068W, PHO11, ATP1, YBL029W, PIM1, UTP20, TRM7

Chip-on-chip (direct evidence; Harbison 2004, PMID 15343339). Strain S288c. Condition: YPD medium; mid-log phase. Genes bound (61):
HSL7, CKS1, YBR144C, ADH5, YCR087C-A, ABP1, SLC1, LHP1, MRX9, SSY1, SNU56, RPN3, FCY22, BOI2, BMH1, MET10, MNT2, ADH4, COG1, ERG26, TDH3, HSV2, AZR1, SRB2, NCP1,
GAR1, TDH2, EMC2, BIR1, MET5, IML1, HOM6, VMA5, FBA1, ATP7, PUT3, RPS21A, BPT1, RSC58, YPS3, MSN2, YMR196W, ATM1, CSL4, BRE5, MET22, HIR2, CKB2, YOR139C, PGC1,
HRR25, CDC19, ERP2, PEP1, FUS3, ATP3, YCL074W, YDR210C-C, YDR316W-B, YDR316W-A, YGR038C-A

ChIP-exo (direct evidence; Holland 2019, PMID 30976803). Strain CEN.PK 113-5D. Condition: Cells were cultivated in chemostats in anaerobic glucose limited medium with a dilution rate of 0.1 h-1 at 30.C. Samples were collected after steady state was achieved for 48-60 h. Genes bound (144):
HSL7, CKS1, ADH5, PGI1, ERV15, PDI1, GLK1, GRX1, LSB5, HIS4, ADP1, PGK1, INH1, ARF2, MRK1, GPD1, GPM2, TPI1, CDC34, IPT1, RVB1, HST4, VHS1, MET32, CHL4,
HXT6, YPR1, URH1, ADE8, SIZ1, SMT3, EMI2, GRH1, RMD6, DLD3, GLY1, IES6, HOM3, HIS1, HMF1, PET117, GPP2, PTP3, MET6, IES5, BUR6, BMH1, EPL1, BUD27, HXK1,
ADH4, HXK2, SPT16, COX4, STR3, RAD54, SUT1, SNF4, PNC1, MIG1, GSC2, PAC10, TDH3, PFK1, YAP1802, MPC3, ENO1, ENO2, OYE2, RPS4B, MNL1, GPP1, ELO1, CDC6, SNA3,
DAS1, MRS3, APS3, TDH2, ATP2, MET5, HOM6, JEN1, GPM1, VMA5, FBA1, IXR1, MAE1, FPS1, TPO1, SPA2, RPL15A, PDC1, RPS0B, YPS3, HRI1, ADH3, GAT2, PFK2, RSN1,
TDA1, PCL1, MET2, CSL4, PDR16, POP1, ADE12, YNL108C, YAF9, RPS7B, PHO91, ADH1, IRA2, MAM3, ECM3, PDR5, RPS30B, SER1, ULS1, WTM1, PAC1, VPH1, MBF1, BUD7, CPA1,
PUT4, ALD4, GDH1, RLM1, GCR1, NOT5, RGC1, CLB5, URN1, KRE6, CLN3, CDC19, PEP1, FUS3, ACH1, HTA2, HTB2, TDH1, LYS21

ChIP-exo (direct evidence; Holland 2019, PMID 30976803). Strain CEN.PK 113-5D. Condition: Cells were cultivated in chemostats in ethanol limited medium with a dilution rate of 0.1 h-1 at 30.C. Samples were collected after steady state was achieved for 48-60 h. Genes bound (206):
HSL7, CKS1, ADH5, AMN1, YPC1, PGI1, SUL1, PHO89, MAL33, PDI1, GLK1, HIS4, ADP1, PGK1, FMP45, LUC7, MRK1, KNH1, SIT4, GPD1, GPM2, SNQ2, TPI1, CDC34, IPT1,
SNF11, ADR1, COX20, HEM1, RTN1, LYS4, VHS1, PMP3, HXT6, ATO3, ADE8, SIZ1, SMT3, RMD6, GLY1, IES6, URA3, PMP2, GTT3, MIT1, PMI40, FMP52, HIS1, GPP2, RGI1,
PTP3, MET6, IES5, FTR1, LSM5, BUR6, BMH1, EPL1, BUD27, MDJ1, HIS2, HXK1, HXK2, TOS3, PYC1, OLE1, PNC1, GSC2, PIL1, RNR4, HIP1, TDH3, PFK1, RIE1, ENO1,
RIM4, INM1, DYS1, HXT5, YAP1801, MPC2, ENO2, OYE2, GUT2, VHR1, GPP1, ELO1, CDC6, MRS3, NCA3, ASF1, RNR2, MHO1, TDH2, TES1, RSM7, JEN1, GPM1, NNR2, MCR1,
FBA1, IXR1, MAE1, YCT1, FPS1, TPO1, RPL15A, PDC1, YPS3, UPS2, APS1, EXG1, HRI1, TMA10, DIC1, ORM2, TAL1, DIF1, CAR2, RPM2, UFO1, HMG1, CYB2, ERG5, MSN2,
ADH3, SPG4, GAT2, NDE1, MSS11, PFK2, CUS1, YHM2, COA6, RSN1, TDA1, ADH2, UBP15, PCL1, MET2, ZWF1, NAR1, LAP3, POP1, ADE12, YNL190W, PGA2, YNL108C, YAF9, AVT4,
RAS2, RPS7B, POR1, HHT2, HHF2, PBI2, PHO91, ACC1, TIM23, EGO4, SHR5, ZEO1, ADH1, PHM7, MAM3, VHS3, GAC1, ULS1, WTM1, CPA1, PUT4, ALD4, GDH1, ATG41, GRE1,
CUP9, PRM4, GIP3, RLM1, GCR1, ALD6, EGD1, PMA2, SKS1, HAA1, EAF3, YME1, GLN1, GPH1, CLN3, CDC19, YAT1, YBL029C-A, PEP1, FUS3, ACH1, HTA2, HTB2, TIP1, UBC4,
TEC1, YBR085C-A, TDH1, LYS21, CMC4, SPO24

ChIP-exo (direct evidence; Holland 2019, PMID 30976803). Strain CEN.PK 113-5D. Condition: Cells were cultivated in chemostats in respiratory glucose limited medium with a dilution rate of 0.1 h-1 at 30.C. Samples were collected after steady state was achieved for 48-60 h. Genes bound (250):
HSL7, CKS1, ADH5, AMN1, YPC1, PGI1, ERV15, PHO89, PDI1, GLK1, HIS4, ADP1, PGK1, FMP45, INH1, GLT1, UGA3, ARF2, MRK1, SLC1, LHP1, SIT4, GPD1, GPM2, SNQ2,
TPI1, CDC34, IPT1, SNF11, GRX3, RVB1, HST4, ADR1, CRF1, COX20, HEM1, VHS1, YPR1, URH1, ADE8, SIZ1, SMT3, RMD6, DLD3, GLY1, IES6, PMP2, GTT3, MNN1, PMI40,
FMP52, HIS1, HMF1, PET117, GPP2, RGI1, PTP3, MET6, IES5, BOI2, BUR6, BMH1, EPL1, BUD27, GAT1, MDJ1, HIS2, HXK1, ADH4, HXK2, SPT16, COX4, STR3, SNF4, OLE1,
PNC1, MIG1, AGA2, RPL24A, RPL30, GSC2, PAC10, PIL1, RNR4, HIP1, TDH3, PFK1, ENO1, CBP2, MUP3, RIM4, DOG1, DYS1, HXT5, YAP1801, MPC2, ENO2, OYE2, RPS4B, MNL1,
VHR1, GPP1, ELO1, CDC6, SNA3, DAS1, MRS3, NCA3, RNR2, APS3, MHO1, TDH2, APS2, PTK2, RSM7, ATP2, MET5, HOM6, PTK1, GPM1, NNR2, MCR1, VMA5, FBA1, IXR1,
MAE1, YCT1, FPS1, TPO1, SPA2, RPL15A, PDC1, RPS0B, YLR108C, AHP1, YPS3, ACS2, UPS2, APS1, ATP14, EXG1, HRI1, MET17, TAL1, RPL31B, DIF1, CAR2, RPS1A, RPM2, UFO1,
HMG1, CYB2, ERG5, FMS1, MSN2, SUB1, YET2, ADH3, SPG4, NDE1, CEP3, PFK2, COA6, RSN1, TDA1, ATM1, ADH2, UBP15, PCL1, MET2, ZWF1, CSL4, PDR16, POP1, ADE12,
WHI3, YGP1, PGA2, YNL108C, YAF9, AVT4, RAS2, RPS7B, PBI2, CIT1, PHO91, ACC1, TIM23, EGO4, MDH2, TRM13, SHR5, ZEO1, ADH1, PHM7, IRA2, MAM3, HTZ1, VHS3, ECM3,
PDR5, GAC1, RPS30B, SER1, ULS1, WTM1, PAC1, VPH1, MBF1, BUD7, CPA1, COT1, PUT4, ALD4, GDH1, ATG41, GRE1, CUP9, KES1, POC4, GIP3, RLM1, GCR1, EGD1, PMA2,
SKS1, HAA1, NOT5, RGC1, URN1, KRE6, CLN3, CDC19, YAT1, BOI1, COR1, ECM13, YBL029C-A, PEP1, FUS3, ACH1, HTA2, HTB2, TIP1, ECM33, UBC4, TEC1, ARG3, TDH1, LYS21

lacZ - wt vs TF mutant (indirect evidence; Chen 2010, PMID 20162531). Strain BY4742. Condition: CIT2-lacZ reporter gene was transformed into a wt vs isogenic bHLH knock-out RO+ strains (DELTAsgc1 with mitochondrial DNA). CIT2-lacZ expression was assayed from cultures grown in the absence (I-C-) of inositol and choline with  high-phosphate (Pi high) or in the presence of I+C+ containing either low-phosphate (Pi low) or high-phosphate (Pi high). Genes negatively regulated (1):
CIT2

lacZ - wt vs TF mutant (indirect evidence; Chen 2010, PMID 20162531). Strain BY4742. Condition: CIT2-lacZ reporter gene was transformed into a wt vs isogenic bHLH knock-out RO+ strains (DELTAsgc1 without mitochondrial DNA). CIT2-lacZ expression was assayed from cultures grown in the absence (I-C-) of inositol and choline with  high-phosphate (Pi high) or in the presence of I+C+ containing either low-phosphate (Pi low) or high-phosphate (Pi high). Genes negatively regulated (1):
CIT2

Microarray analysis - wt vs TF mutant (indirect evidence; Reimand 2010, PMID 20385592). Strain S288c. Condition: YPD medium; mid-log phase. Genes negatively regulated (2):
YML094C-A, ABP140

Microarray analysis - wt vs TF mutant (indirect evidence; Reimand 2010, PMID 20385592). Strain S288c. Condition: YPD medium; mid-log phase. Genes positively regulated (4):
YML057C-A, YAL042C-A, YGR161C-D, YDR210C-D

lacZ - wt vs TF mutant (indirect evidence; He 2012, PMID 22182244). Strain S288c. Condition: low phosphate medium no inositol and choline. Genes positively regulated (1):
PHO5

Northern blot - wt vs TF mutant (indirect evidence; Nishi 1995, PMID 7739544). Strain S173-6B. Condition: YNB glucose medium. Genes positively regulated (1):
ENO1

Microarray analysis - WT vs TF Deletion (indirect evidence; Reimand 2010, PMID 20385592). Strain BY4741; S288C; R1158. Condition: Standard YPD conditions Dataset ewxtracted from The Longhorn Array Database (LAD). Transcription factor gene deletion. Genes positively regulated (622):
SEO1, YAL065C, YAL064W-B, TEF2, TPS1, VMA2, AGP2, HSL7, ADH5, TOS1, PEX32, SSE2, YBR178W, DTR1, SMP1, PGI1, YBR197C, KTR3, NGR1, SDS24, YBR220C, PCS60, YBR226C, ARC40, ALG7,
TSC10, SAF1, SSH1, APE3, YBR287W, SNF5, VBA2, HMLALPHA1, VAC17, MGR1, GLK1, FUS1, LEU2, NFS1, ILV6, STP22, PGS1, ADY2, PGK1, YCR013C, YCR023C, MATALPHA1, RRT12, YCR049C, ARE1,
YCR050C, THR4, YIH1, CPR4, SOL2, PAT1, PTC6, TUP1, ABP1, RDS1, MFG1, SSB1, YDL211C, GLE1, PPH22, GLT1, DHH1, SNA4, PHO2, SIT4, YDL038C, SLM3, NOP1, RPL4B, KCS1,
EHD3, BAP3, SED1, GIS1, TMS1, TMN2, VBA4, SWF1, MTC5, SAC6, SSY1, SEC1, YDR187C, CCT6, NUP42, SPC19, MSC2, TCP1, HEM1, LYS4, YDR239C, BUD26, EXG2, AKR1, YDR269C,
DPL1, GIC2, YDR338C, PHO92, ARO10, EFT2, HKR1, NPL3, VPS52, SAM2, PSP1, CAB1, DSF1, PRB1, PCM1, GLY1, GDA1, CYC7, ANP1, SPF1, RIP1, URA3, PMI40, FMP52, YND1,
PAC2, SPC25, ISC1, GCD11, GLN3, HOM3, FCY2, ILV1, AST2, AVT6, DSE1, RSP5, GDI1, YER152C, OXA1, PDA1, TOG1, YRF1-2, YFL067W, TUB2, YFL032W, HAC1, FRS2, MDJ1, SAD1,
YFR006W, YFR018C, LSB3, DUG1, RET2, YFR057W, ADH4, GUS1, DOC1, ADE57, SPT16, GTS1, YIP5, MF(ALPHA)2, HNM1, SDS23, YGL039W, STT3, ERG4, RME1, COX18, ART5, PDC6, TPC1, VMA21,
SHY1, MEP1, ASN2, CYS4, CHO2, RTS3, RNR4, TYS1, CRH1, TDH3, ZPR1, SLI1, ENO1, YGR259C, HUA1, SCW4, BGL2, ZUO1, BIO2, MAL13, MAL11, YRF1-3, YHL042W, GUT1, RIM101,
SPO11, AIM17, MCO14, YHL017W, DUR3, YHL008C, STE20, MRP4, ARG4, DED81, THR1, ERC1, PUT2, NCP1, SSZ1, TRM5, PAL2, YHR112C, DMA1, SET1, EPT1, YCK1, CHS7, DSE2, ENO2,
GPI16, PTH1, ERG9, AIM46, SCH9, FLO5, YHR213W, YHR214W, YHR214W-A, IMD2, YHR219W, PAU14, CSS1, SUC2, UBP7, GUT2, RRD1, ATG32, KGD1, SIM1, PRM5, POR2, ICE2, GPP1, CST6,
BCY1, YKE4, YIA6, PAN1, LYS1, ACO2, CDC6, HSP150, CIS3, YAK1, YJL118W, GSH1, YJL028W, SAG1, TDH2, YJR015W, YJR020W, RBH2, SSC1, TAH11, CBF1, TDA4, STE24, ATP2, MNS1,
MET5, PMT4, YJR146W, HMS2, BAT2, YJR149W, DAN4, PGU1, FRE2, SAC1, HYM1, FAT3, SPE1, STE3, YKL177W, ZRT3, PIR1, PIR3, AVT3, TGL1, PGM1, PRR1, BUD2, TEF4, VMA5,
FBA1, DEF1, YKL036C, IXR1, YKR012C, PRY2, UTH1, PLN1, HFL1, YSR3, MSA2, SRP40, PTR2, YLL067C, MMP1, DPS1, PSR1, AAT2, ADE16, PAU23, AFB1, YLR041W, PDC1, ERG3, FRS1,
PET309, EMP70, GAA1, ALT1, GEP5, ICT1, MSL5, YPS3, PDC5, YLR152C, ACS2, YLR159W, YLR177W, YLR179C, SAM1, SKG3, TUB4, THI7, YEF3, HSP60, CTS1, EXG1, YLR302C, MET17, ACO1,
MID2, VRP1, YLR339C, RPP0, YLR345W, TAL1, ELO3, YLR374C, SEC61, YLR379W, CSR1, IMD3, CAR2, MRPL4, SST2, YRF1-4, YRF1-5, ERG13, ATR1, VAN1, ALO1, TUB1, DAK1, CMP2, CAT2,
USA1, NSE5, UBX2, PLB2, MSN2, ISF1, ADH3, PGM2, ASI1, RIM11, SIP5, LDO45, CEP3, ALD3, ALD2, EAR1, TOM40, PFK2, DML1, GAS3, FMP42, BCH1, DSK2, RIT1, LCB1,
ADH2, SCW10, YMR315W, YMR317W, ERR3, YNL337W, KRE1, VNX1, ABH1, PHA2, MCK1, TOS6, RIM21, WSC2, PRM1, MET2, ALP1, LYP1, YIF1, NRD1, SLA2, ZWF1, LAP3, ALG9, YNL190W,
TDA7, INN1, DMA2, YNL115C, YNL095C, APP1, EOS1, NIS1, MLF3, SUN4, YNL058C, YNL057W, POR1, LAP2, BCL1, PUB1, ALG12, MRX15, YNR042W, MVD1, AGA1, FPK1, HOL1, BSC5, YOL166C,
BDS1, HPF1, YOL134C, MCH4, WSC3, NDJ1, ADH1, AVO1, CRT10, SPE2, GAS5, TAT2, TOS7, PLB3, SLG1, TIR2, RTS1, AHC1, RPL3, MSA1, NRT1, TGL5, LPX1, OST3, RTC5,
SPP2, GAC1, DCI1, LAS17, THI72, MCA1, PTP2, MCT1, DSC3, HER1, WTM2, WTM1, MKK1, HES1, SRL1, YOR248W, OSW1, VPH1, YOR292C, MCH5, SLY41, FAA1, PMT3, LDB19, FRT1,
SCD5, MRS2, TEA1, TYE7, PYK2, MEK1, YOR376W, AMF1, ERR1, PAU22, ERR2, FEX2, FUM1, CLN2, YPL247C, FLC1, THI6, TPK2, MIY2, MF(ALPHA)1, MRN1, SVS1, PXA1, KES1, UME1,
GIP3, SSU1, RLM1, GPI2, GCR1, RGL1, TIM50, ALD6, LGE1, DIG1, CAM1, PHO85, MET12, PDH1, CMR3, TIF6, YME1, SMK1, UBA3, YPR078C, YPR123C, PIN3, KRE6, PTA1, ERV46,
CDC24, CDC19, FUN19, MYO4, PMT2, FUN26, CCR4, TPD3, CYS3, SWC3, MDM10, BUD14, FLO1, YAR062W, YAR064W, YAR068W, YBL113C, YBL083C, ALG3, HEK2, MCM2, SCT1, FLR1, IPP1, YBR012C,
MNN2, RPL4A, CHS2, QDR3, TIP1, TOK1, GWT1, IML2, PRY1, PRY3, LAS21, BNA3, TDH1, KAR2, YAR009C, YDR170W-A, YDR365W-B, IMP21, YAR010C, YGR109W-A, YIL171W, YIL080W, YJR027W, LYS21, YLR035C-A,
YMR045C, YNL054W-A, YOL103W-B, YOR142W-B, YOR343W-B, YPL257W-B, YBR012W-A, YBL101W-A, YBR012W-B, YGR161W-A, YGR161W-B, YHR214C-C, YJR029W, YLR410W-B, YML045W-A, YMR046C, YMR050C, YMR051C, YOR192C-B, YPR158W-B, YAL069W, YIL082W

Microarray analysis - WT vs TF Deletion (indirect evidence; Reimand 2010, PMID 20385592). Strain BY4741; S288C; R1158. Condition: Standard YPD conditions Dataset ewxtracted from The Longhorn Array Database (LAD). Transcription factor gene deletion. Genes negatively regulated (519):
YBR090C, TIM12, PHO5, CMD1, CNS1, YSY6, ARL1, POP7, SEC66, RPS6B, RPL21A, AIM4, ERV15, GPX2, DUT1, SRB6, RIB5, SHG1, MIC12, MRPL37, DPB3, MRPL27, KRR1, FYV5, SPB1,
GRX1, RRP7, BUD3, CWH36, MRPL32, RIM1, TAH1, IMG2, AHC2, YCR090C, HMRA1, YCR097W-A, OST4, NHP2, ARF1, RPL35A, RPL41A, RPL35B, RDI1, RPL41B, EXP1, RPS16B, RPP1A, RPL31A, UBC9,
RPS29B, LHP1, YDL050C, MRP10, PRP11, YDL011C, YRB1, PST2, EMC10, RPS13, PAA1, SSS1, RRP1, MRX14, DPB4, RUB1, MTQ2, GIR2, TAF10, CSN9, HTB1, HTA1, PMP3, PHM6, HNT2,
TIM11, SKP1, FCF1, CNL1, FRQ1, ATP17, LSM6, YDR396W, NCB2, HPT1, RRP17, YDR413C, TIF35, RPS17B, UTP6, RPS18A, GUK1, TFB3, MFA1, RPL27B, MZM1, SMT3, GRX2, QCR7, VMA8,
VMA3, NOP16, NTF2, PRE1, SBH2, CHZ1, MXR1, ERG28, CAJ1, ISD11, RSM18, HMF1, VTC1, LSM4, RPL23B, RPS26B, LSM5, RPL22B, CAF16, STE2, BUD27, SMX2, LOC1, MIC19, RPL29,
ANK1, TAN1, EMC4, MTC3, COX13, RPS26A, RPL28, YGL102C, MMS2, MPC1, RPB9, AGA2, RPL24A, RPL30, LEU1, TFG2, VMA7, THG1, RPS25A, POP6, RPL26B, ACB1, SPT4, YGR064W, RPL11B,
RRP46, RPS23A, PRE9, RPL24B, YGR151C, TIM13, YGR182C, CIR1, TRX2, RSM27, RTT102, PXR1, RPL14B, TIM10, RPL27A, RPS27B, CUP1-1, CUP1-2, NOP10, LRP1, LSM12, FUR1, IGO2, SPL2, RPL42B,
RPC10, MRPL6, BAT1, AIM20, RPL40A, TPM2, RPL16A, RRT14, RPS24B, RPL34B, MMF1, APQ12, EMC5, FAF1, SNL1, BAR1, URM1, DJP1, IST3, SEC11, RPS22A, BUD19, GON7, QCR8, RPA34,
RPB4, RPS21B, ALB1, COX16, TMA22, YJR023C, APS2, RPA12, TMH11, STE18, YJR087W, RPL43B, SOD1, TIM8, URA1, STE6, YKT6, EBP2, MRPL38, YKL169C, ELF1, RPS27A, SRP102, LTV1, MRPL31,
CMC1, SRP21, OAC1, VPH2, UTP11, YKL069W, YNK1, YKL063C, TOA2, MDM35, CSE4, NFU1, MRT4, SFT1, RPL14A, MRP17, MEH1, NTR2, RPS21A, RPF2, MRPL20, RPL40B, COF1, COX17, CMS1,
NSE1, RLP24, BRE2, IRC25, SDO1, SNF7, YLR036C, COX12, TRX1, FCF2, RPL22A, BUD28, SND2, SPC3, FYV7, BUD20, NYV1, LCL2, YLR125W, SMD3, RPS31, APS1, YLR171W, RPL37A, YKE2,
QRI5, RSA3, ADY4, SSP120, VPS63, YPT6, TMA7, RPS28B, SMD2, NNT1, RPS30A, SEC72, ATP14, YHC1, HRI1, UBC12, MRPL15, RPL38, RPS25B, RPL26A, GRX8, RPS22B, RPS29A, COX8, DUS4,
RPL31B, YLR416C, URA4, RPN13, TSR2, LSM3, YLR456W, COX14, YML108W, GIM5, UTP14, YML084W, ATP18, CFF1, BET5, RPL6A, SPC2, RCF1, RPS18B, RPS17A, RAD33, MRPL39, AIM34, BUD22, UBC7,
SUB1, TVP18, ABF2, SDD2, MED11, PKR1, ERG29, CIN4, IMP1, MRPS17, MRPL24, YMR193C-A, RPL36A, MRPL44, RPS10B, TRI1, TAF9, RPL20A, YMR245W, YMR253C, COX7, TIF11, SAP30, MRPL33, GOT1,
KRI1, MRPS18, RPS19B, ATX1, GIS2, SUI1, PDR16, PEX17, MRX7, YNL184C, RPS3, IBD2, RPL42A, CUZ1, YNL150W, PGA2, LSM7, YNL146W, SRV2, FPR1, CYB5, NOP15, RHO2, YNL089C, SWS2,
IMP4, TOM7, OCA2, GPI15, HHT2, HHF2, PYP1, MRP7, ATP23, MRPL50, MPP6, YNR025C, HUB1, RSM19, CSS3, PSF3, NOP8, RIB4, RPL25, MDH2, RPS19A, ZEO1, TPT1, TRM10, REX4,
ATP19, SDH5, RPS15, MIM1, HTZ1, MDM12, UTP23, TSR3, HSP10, SFM1, IRC23, TOM6, BUD21, VPS21, ARF3, RPS30B, TOA1, HIS3, YOR203W, RPB10, AIM41, ODC2, YOR225W, ISU2, MGE1,
RPL33B, DFR1, TMA16, NAT5, CDC31, HNT3, RBL2, MOD5, CAF20, YOR277C, PLP2, YOR283W, RDL1, RDL2, RRP36, RPS10A, RRS1, TIM18, BIL1, RRG7, YOR309C, RPL20B, SNC2, SNX3, RPS12,
GDH1, FIT2, FIT3, ATP15, RPL36B, YAR1, VMA11, CHP1, NIP7, ETL1, RTC6, CBC2, DAP1, NOP53, POC4, RPL33A, YPL142C, YPL108W, INA17, RPS6A, YPL071C, CWC27, ARL3, ELC1, YPL044C,
NOP4, MET31, EGD1, YFS1, MRPS16, RET3, DSS4, ATP20, RPL43A, YPR044C, YPR050C, MAK3, NHP6A, YPR053C, JID1, FCY1, LTP1, ECM1, YAL045C, POP5, SNC1, MAK16, MIX23, RPL32, MRP21,
RPL23A, IAI11, SEC17, YBL028C, RPL19B, LSM2, POP8, HTA2, HTB2, NTH2, HHF1, HHT1, YBR062C, ALG14, RPL19A, LOG1, CHM7, YER087C-A, YLR434C

RNA-seq analysis - TF Over-expression vs WT (indirect evidence; PMID 35643525). Strain s6. Condition: Strains sequentially activated on 2% YPD agar, aerobically propagated in 5% YPD, and 0.5 g DCW cells were inoculated into 10% YPDX medium (10 g/L yeast extract, 20 g/L peptone, 60 g/L glucose, and 40 g/L xylose, pH 5) for incubation at 35 °C with agitation in a 300-mL conical flask, with supplementation of acetic acid (2.4 g/L) and furfural (1.9 g/L) for 7 h. Transcription factor gene overexpression. Genes negatively regulated (1500):
PAU8, FES1, VID24, CYC8, RAD16, LYS2, TKL2, TFC1, TPS1, CCZ1, HSL7, MEC1, SPP381, EXO5, SSE2, NPL4, SMY2, EHT1, DTR1, MSI1, TAF5, BEM1, MCM7, DUR12, NGR1,
MET8, SDS24, SWC5, PBP2, AAG1, VVS1, ALG7, ISW1, RRT2, MTC4, SHM1, TSC10, BIT2, UBX7, RIF1, PAF1, SAF1, YBR284W, APE3, SNF5, CTP1, PAU24, CHA1, LRE1, APA1,
EMC1, MGR1, PDI1, GID7, SRO9, GFD2, LSB5, HIS4, RNQ1, HBN1, AGP1, KCC4, BUD3, GBP2, SGF29, SAT4, YCR022C, SYP1, SNT1, RSC6, PWP2, TVS1, HCM1, SED4, ATG15,
RSA4, PAT1, TUP1, FIG2, KIN82, MSH3, CDC39, GIT1, HXT15, ADY3, BRE4, PTP1, HO, WHI4, HBT1, CDC13, UGA4, CWC2, RTN2, ACK1, TRM8, YDL199C, ASF2, SEC31, SNF3,
NUS1, RBS1, PPH22, VMA1, UGX2, SFA1, NRP1, DHH1, STE7, RPC53, ATG9, BPL1, RPO21, CDC53, RPP1B, YDL129W, CDC48, YDL124W, SNA4, UBP1, YFH1, RPN6, PMT5, NUR1, ASM4,
LUC7, YDL086W, THI3, BDF2, TSR1, MBP1, MCH1, STP4, NPC2, PRM7, MPS1, RTK1, GPD1, RPN4, OSH2, CDC7, NOP1, SLX5, GRX6, MED2, NTH1, RCR2, SNQ2, KCS1, NSI1,
VPS54, ARO3, EHD3, HEM13, PST1, DOA4, FMP16, TPS2, SED1, DNF2, GIS1, STE5, TMS1, PDS1, TRM1, KIN1, YCF1, HPR1, SAN1, TAF12, SWI5, KGD2, NUM1, CTH1, SSY1,
ACL4, STB3, SEC7, HSP42, SUP35, ARG82, SND1, CCT6, NUP42, REF2, COQ4, MSC2, EBS1, UME6, MSS4, AHA1, YDR215C, ADR1, SPR28, SIR4, PCF11, IVY1, RTN1, LYS4, YDR239C,
TRS23, VHS1, HSP78, YDR262W, CCC2, DON1, MTH1, GCN2, ATP5, CFT1, RAD34, SWA2, ASP1, YSP2, UBX5, SWR1, HXT7, HXT6, HXT3, SVF1, TRR1, EAF1, TFC6, ARH1, ARO10,
ATO3, SAC7, UTP5, MRP20, PDR15, SIZ1, DFM1, ERD1, SIP1, SNX41, CYM1, NPL3, PPZ2, APT2, ADA2, TSA2, TFB3, STP1, SPP41, UGO1, YDR476C, SNF1, DIG2, PHO8, VPS72,
PAC11, SLD5, PKH1, IZH1, ITR1, PLM2, SAM2, PSP1, GNP1, API2, HLR1, QCR7, HSP31, FIT1, YRF1-1, YEL075C, HXT13, CAN1, PRB1, MAK10, AFG1, GLY1, GTA1, GDA1, UTR2,
CYC7, RAD23, ANP1, UTR5, HYP2, SPF1, YEL025C, PXP1, MMS21, GTT3, VAC8, MIT1, MNN1, PRP22, AFG3, GAL83, MIG3, EDC2, ARB1, GLN3, YEN1, SAH1, ERG28, SAP1, HOM3,
PIC2, FCY2, MOT2, ICP55, YER079W, SER3, GET2, LDM1, PTC2, TRP2, TSC11, AIM11, RAD51, AST2, SSA4, SWI4, TMN3, BOI2, AVT6, RSP5, SAK1, COX15, DDI1, FTR1, SPI1,
UBP3, YER158C, RAD4, RPH1, BRR2, RAD24, BMH1, DMC1, YER189W, YRF1-2, THI5, AQY3, DAK2, RGD2, LAM5, FET5, ACT1, TUB2, RPO41, MOB2, MIL1, RIM15, CAK1, BUD27, FRS2,
GAT1, LPD1, MDJ1, YFL015C, HSP12, BLM10, GCN20, UBP6, YFR012W-A, IGD1, ULI1, ECO1, CDC14, PTR3, RRT5, QCR6, PHO4, YFR035C, OSW7, SAP155, DUG1, RMD8, RET2, HXK1, PAU11,
RTG2, RTF1, HAP2, ADE57, SAP4, MTC3, EDC1, MDM34, KIP3, CLG1, YPT32, SIP2, CHC1, KEX1, MDS3, GCN1, HOS2, IME4, COX13, CDC55, COX4, GTS1, ATG1, MPT5, XRN1,
NUP49, PMR1, RAD54, AIM14, ARI1, INO80, RRT6, HUL5, YGL140C, ITC1, CWC23, SOH1, SCS3, MET13, NAB2, PRP43, CDC20, YGL114W, SLD3, RMD9, ARC1, VPS73, SEH1, LSG1, TOS8,
SPC105, NUP145, DBP3, HNM1, HSF1, NPY1, SGF73, MRH4, PUS2, YBP2, SDS23, OLE1, TIF4632, SCW11, TRP5, PGD1, PIB2, ATE1, PUF4, SCL1, PMA1, RPN14, CDH1, SWC4, TFG2,
PRP18, SEC9, SNU71, UGA1, MTL1, IMO32, YGR045C, UFD1, SCM4, YGR050C, FMP48, YGR054W, RSC1, PEF1, ADE6, ROM1, PEX8, YGR079W, CTT1, SHY1, NUP57, MEP1, ASN2, YGR126W, YGR127W,
YGR130C, CAF130, LSB1, TPO2, BTN2, ECL1, PTI1, CHO2, NSR1, RTS3, RBG2, PBP1, UBR1, TFG1, TDH3, SNG1, ADE3, YGR210C, ZPR1, CCH1, HSV2, YHB1, SPG1, YGR237C, KEL2,
YAP1802, LSC2, SDA1, SOL4, MGA1, RIE1, COQ6, GND2, RAD2, HUA1, YTA7, PXR1, YOR1, MUP3, GUT1, ECM29, OCA5, WSC4, YHL026C, NPR3, APM2, DUR3, YHL008C, MRP4, HSE1,
TCD1, GPA1, ERG11, SOD2, TDA3, DIA4, SPO13, ARG4, RPN1, BRL1, PUT2, MSC7, BCD1, FSH1, SMF2, CUP1-1, CUP1-2, RSC30, CPR2, GIC1, RPP1, TRM5, ERG7, PPE1, IRE1,
LAM4, KSP1, STE12, RTC3, GAR1, MSR1, HXT4, AHT1, HXT5, SFB3, GRE3, CTM1, UBA4, BZZ1, TOM71, EPT1, NDT80, ECM14, YCK1, ARO9, SKG6, RTT107, DNA2, PRP8, MTG2,
ROF1, OYE2, RGD3, KOG1, GPI16, MDM31, SMN1, MNL1, SCH9, SKN7, CSS1, SUC2, BNR1, GUT2, RRD1, ATG32, NDC80, SSL2, OM45, ASG1, STH1, KGD1, NUP159, POR2, PFK26,
MOB1, XBP1, SGA1, AIM19, YIL086C, RCI37, HOP1, YIL067C, RNR3, SNP1, VHR1, YIL055C, MMF1, PCL7, NEO1, PIG2, PKP1, GVP36, NOT3, CST6, BCY1, ULP2, SSM4, VID28, BAR1,
PDR11, TIR3, FAA3, INP51, MPH1, AIM21, PAN1, DSN1, VLD1, RPR2, YIR016W, DAL81, MND2, ECM25, ACO2, CDC6, SWE1, MNN5, ATG36, RBH1, SWI3, KRE9, YJL163C, HSP150, CIS3,
INO1, DAS1, ROQ1, IRC9, YAK1, GLG2, YJL118W, NCA3, ASF1, GZF3, SET4, MEF2, GSH1, LSB6, YJL027C, BBC1, MPS3, TPH3, NOP9, CYR1, SAG1, SUI2, REC107, SSC1, TAH11,
CYC1, PTK2, TOR1, NPA3, OPI3, MOG1, HOC1, CDC11, MIR1, BNA2, GRR1, JSN1, BUD4, YJR098C, URA8, SOD1, ECM27, RSM7, YJR115W, TDA4, STE24, ATP2, YJR124C, RSF2, YJR128W,
IML1, YJR146W, HMS2, HXT16, FRE2, UBA1, EAP1, MNN4, DPH2, FAS1, SNU114, NNK1, MCD4, PIR3, RSM22, MCR1, SDH1, CTK1, MYO3, RRN3, SSH4, SBA1, KTI12, HAP4, YKL107W,
SEG2, APE1, YPF1, MBR1, CAB3, SRX1, MDH1, TEF4, DHR2, LHS1, STB6, YKL070W, NUP100, MSN4, OAR1, DEF1, ASK1, MMO1, PHD1, PTM1, RGT1, IXR1, TFA1, PAN3, CDC16,
SPT23, SWD2, ATP7, UFD4, BYE1, AUR1, PAP1, YKR005C, MEH1, RSC4, FOX2, TOF2, PRY2, IRS4, DBP7, GAP1, YKR041W, UTH1, YKR045C, PLN1, NAP1, TRK2, TRM2, GLG1, CCP1,
GPT2, MET1, YKR073C, YKR075C, ECM4, MSA2, TGL4, SRP40, AQY2, YBT1, FPS1, SDH2, VPS13, GRC3, FRA1, TPO1, ISA1, HSP104, SSA2, POM33, HIF1, SPA2, KNS1, YEH1, PSR1,
DNM1, PSR2, UBR2, SED5, RAD5, MLH2, STU2, YLR046C, FRE8, SPT8, ERG3, MNL2, SHM2, REX2, PER33, RFU1, BUD20, RAX2, CSF1, GIS3, IOC2, KIN2, ICT1, CDC45, AHP1,
YLR112W, MSL5, YPS1, ACE2, PDC5, TIS11, SLS1, PUT1, ACS2, TAG1, YLR177W, TFS1, SAM1, TOS4, SKG3, MMR1, HCR1, UPS1, PBA1, MSS51, HMX1, ENT2, HRD3, CPR6, MSC3,
IFH1, TOP3, THI7, CQD2, HAP1, GSY2, HSP60, NEJ1, DCS1, GCD7, GSP1, YLR296W, YLR297W, ACO1, NMA1, CHS5, VRP1, RPP0, KAP95, ORM2, ATG33, RSC2, YLR358C, STE11, SSQ1,
STP3, SEC61, CSR1, CTF3, NAM2, CCW14, CST9, VPS33, SKI2, BDF1, SFP1, VIP1, INA1, DCK1, TUS1, TDA5, SEN1, ECM30, MRPL4, HMG2, YLR460C, YLR464W, YRF1-5, ERO1, MSC1,
RSC9, ERG13, NDI1, DAT1, BUL2, ZDS2, TSL1, RPM2, UFO1, ALO1, YML083C, YML082W, TDA9, HMG1, FPR3, TCB3, NTE1, CYB2, SUR7, RSE1, RRN11, CAT2, SRC1, RAD52, USA1,
TSA1, YOX1, YML6, YML018C, PSP2, PPZ1, TRM9, SPT5, ERG6, YAP1, GIS4, CDC5, PLB2, YMR007W, PLB1, CLU1, SOK2, EIS1, HOF1, MSN2, ARG80, MCM1, NUP116, STV1, UBX4,
NAT4, MOT3, RCO1, CTF18, SEC14, ISF1, SEG1, PDL32, YTA12, NPL6, UTP15, LAF1, PGM2, MYO5, EUC1, YMR114C, POM152, REC114, ERG29, GID8, GAT2, SIP5, YMR141C, NDE1, TIF34,
CVM1, MME1, ALD3, ALD2, EAR1, HOT1, PAI3, SIP18, ECM5, SPT21, HSC82, YMR187C, GCV2, SGS1, CLN1, ERG2, TOM40, SCJ1, GAS3, SKY1, TRS130, ESC1, ERG8, FMP42, TAF7,
FUS2, GTO3, YMR253C, PET111, TPS3, SAP30, CUE1, SCS7, ZDS1, DSK2, FCP1, ATR2, HAS1, LCB1, ADE4, ATM1, SCW10, ELP6, TGL3, FET4, ERR3, THI12, KRE1, VNX1, EMW1,
KRI1, MCK1, BXI1, TRF5, MID1, RFC3, PCL1, CAF40, WSC2, BNI1, ALP1, LYP1, PIK1, FOL1, NRD1, VPS75, CWC25, SLA2, ATG2, ZWF1, KEX2, YTP1, YNL234W, BNI4, ELA1,
POP1, MGS1, RAP1, IES2, VID27, NNR1, WHI3, YNL195C, YNL194C, YNL193W, YNL190W, UBP10, NPR1, RHO5, APC1, SKO1, RIA1, CBK1, YGP1, PGA1, YCK2, MFA2, MPF1, MEP2, YNL134C,
KRE33, FAR11, ESBP6, NAF1, NMA111, MLS1, DBP2, CYB5, MET4, PHO23, YNL095C, APP1, NST1, SAL1, EOS1, NIS1, APJ1, MKS1, MLF3, MSK1, RNH201, YDJ1, MTQ1, NOP2, ARP5,
VAC7, COX5A, SFB2, BOP3, BDP1, IDH1, YNL034W, SSN8, HEF3, SPO1, SIS1, HRB1, CIT1, ATG3, LRO1, PRP2, YNR014W, ACC1, TIM23, ARE2, SEC12, ABZ1, SOL1, EGO4, ZRG17,
COQ2, MVD1, AGA1, TRM112, YNR048W, MSO1, BRE5, BIO5, YNR068C, BSC5, HXT17, COS10, IMA2, HPF1, SPT20, RIB4, PFK27, MED7, ALR1, MDH2, HRP1, MCH4, MDY2, WSC3, PKH2,
SPO21, HAL9, MPD2, DUF1, PHM7, IRA2, DSC2, THP1, RTG1, RIB2, CRT10, MAM3, ARG1, DDR2, SPE2, GAL11, YOL036W, OPI10, YOL029C, YAP7, DIS3, HRD1, PLB3, CSI2, TOP1,
SGT2, SLG1, TIR4, AHC1, HST3, STI1, CUE5, WHI2, STD1, VHS3, ASE1, CYT1, MSA1, CDC21, RTS2, LPX1, ECM3, NUP1, CRC1, RGS2, LEU9, INP53, TFC7, AZF1, ADE2,
IDH2, SFL1, NFI1, MTR10, GLN4, DCS2, GAC1, LAS17, GSP2, YOR186W, MSB1, THI72, MCA1, MRM1, DED1, MGM1, MCT1, HER1, HES1, ABP140, SRL1, CLP1, GCD1, DSE3, HRK1,
YOR268C, PAC1, FSF1, SNF2, YOR296W, FAA1, PMT3, LDB19, FRT1, SCD5, RPA43, RPA190, YOR343C, GDS1, CIR2, VTS1, NDD1, FIT3, FRE5, YOR389W, YPL278C, YPL277C, KAR9, DIP5, FUM1,
CUB1, CLN2, BBP1, YAH1, ATG41, GYP5, YPL247C, RBD2, YPL245W, HSP82, YAR1, USV1, NEW1, PCL8, BMS1, PUS1, TYW1, HRR25, AFT2, DDC1, NAB3, GUP2, UIP4, RTT10, TCO89,
PPQ1, CUP9, COX10, OYE3, SVS1, PET20, KIP2, RAD53, PRP46, YPL150W, FRK1, GIP3, RDS2, TBF1, HHO1, NAN1, DBP1, HOS3, BEM3, CAR1, SSE1, SYH1, MSD1, ATG21, MGR2,
NOG1, GLR1, SEC16, BRO1, YPL080C, YPL068C, YPL062W, PDR12, LGE1, DIG1, CAM1, ISM1, PMA2, SVL3, PHO85, TRM44, SUV3, ERG10, CTF19, IRC15, SWI1, AEP3, ULA1, HAA1, YPR015C,
SDD4, ATH1, APL4, CSR2, ARP7, GLN1, PUF2, SMK1, YPR063C, YPR064W, ROX1, HOS1, MRL1, YPR084W, ASA1, NVJ2, PRE2, ISR1, HOB2, CLB2, YLH47, YPR127W, ANT1, SCD6, CTF4,
RRP9, MEP3, NOC4, ASN1, NCE102, SUE1, URN1, MAY24, PIN3, TPO3, TDA6, SGV1, BSP1, CSA1, PRP4, SEC23, DPM1, GDB1, ATG13, RPC82, QCR2, ARR3, HED1, SNR81, BDH2,
OAF1, PTA1, CYC3, RBG1, FUN12, FUN19, GIP4, FRT2, PMT2, PSK1, SYN8, DEP1, CYS3, SWC3, SSA1, EFB1, VPS8, TFC3, ADE1, YAT1, SWH1, ATP1, HOI1, CDC27, YBL081W,
PET112, SSA3, AAR2, YBL071C, AST1, SEF1, PIN4, EDE1, PSY4, COR1, YBL044W, ECM13, RIB1, HEK2, SHE1, PET9, MCM2, PIM1, ACH1, FMT1, SCT1, HIR1, SLA1, NTH2, RER2,
COQ1, DSF2, FLR1, HHF1, MNN2, KAP104, OLA1, YBR032W, EDS1, SCO1, CHS2, ATP3, FAT1, ZTA1, REB1, YRO2, TIP1, HSP26, RDH54, UBC4, TEC1, AAC3, IST2, ALY2, SCP160,
PRY3, NET1, JEM1, MPM1, DLS1, BNA3, ZAP1, IRC8, MTR4, UBX6, MHP1, SNX4, KAR2, HCA4, VPS53, YBR196C-A, YCR095W-A, YDR003W-A, YER053C-A, YGR109W-B, YGR146C-A, RUF5-2, YHR007C-A, RDN58-2, NBL1,
YIL046W-A, LSO1, GIP2, YMR242W-A, YRF1-8, LSR1, YJL077W-B, SNR36, SNR57, SNR62, YNCJ0005C, TGA1, YNCJ0026W, YNCK0021W, YNCN0020C, YNCD0011W, YNCH0004C, YNCO0021C, SRG1, COX26, MIN7, DPC7, RUF5-1, YHR054C-B, YHR052C-B

RNA-seq analysis - TF Over-expression vs WT (indirect evidence; PMID 35643525). Strain s6. Condition: Strains sequentially activated on 2% YPD agar, aerobically propagated in 5% YPD, and 0.5 g DCW cells were inoculated into 10% YPDX medium (10 g/L yeast extract, 20 g/L peptone, 60 g/L glucose, and 40 g/L xylose, pH 5) for incubation at 35 °C with agitation in a 300-mL conical flask for 7 h. Transcription factor gene deletion. Genes positively regulated (1687):
NHP6B, YBR090C, TIM12, PHO5, PBY1, YBR096W, YMC2, CMD1, ALG1, TEF2, MUD1, MRPL36, OPY1, SHE3, YBR138C, MAK5, SUP45, ADH5, RPB5, IFA38, YSY6, ARL1, UBS1, TYR1, SEC66,
UMP1, ECM31, RPS6B, SMP1, YPC1, YBR184W, RPS9B, RPL21A, PGI1, DER1, MET8, ATG12, OM14, DAD3, ABD1, YBR242W, GPX2, HIS7, ARO4, SRB6, TRS20, RCF3, RIB5, POP4, SHG1,
YBR259W, MRPL37, CHK1, MRPL27, APM3, BSD2, VBA2, PHO89, MAL33, MAL32, COS2, KRR1, FYV5, PEX34, KAR4, SPB1, POF1, ATG22, GRX1, MXR2, RRP7, YCL021W-A, LEU2, DCC1, RER1,
YCR001W, CIT2, RVS161, ADY2, PGK1, POL4, CTO1, SRD1, HTL1, PMP1, RIM1, RPS14A, RRP43, RBK1, PHO87, MATALPHA2, YCR043C, PER1, CTR86, YCR090C, OCA4, HMRA2, GIT1, YCR099C, EMA35,
YCR101C, COS7, AAD4, YDL241W, YPD1, GYP7, OST4, SHS1, DTD1, SHR3, NHP2, ARF1, RPL35A, RPL41A, YDL177C, PAR32, FAP7, CDC36, SAS10, RPC53, NOP14, RPN5, CRD1, ARF2, RPL35B,
RPL41B, EXP1, NUP84, IWR1, YDL114W, ATG20, KIN28, MSS2, DUN1, GET3, BUG1, SNU23, SRP14, UBX3, SUB2, RPS16B, RPP1A, RXT3, RPL31A, BRE1, YET3, CBS1, PEX19, UBC9, SYO1,
RPS29B, RAD59, PSA1, LHP1, MTF2, PRP11, MRX9, GPM2, TSC13, NHP10, YRB1, MAF1, TRP1, RPL4B, PSF1, RAD61, GCV1, FAL1, SES1, RPS11A, KRS1, ENA5, ENA2, ENA1, RSM10,
YDR042C, NRG1, TPI1, DET1, EMC10, TGL2, UBC5, RPS13, RTR2, DOS2, PAA1, SNF11, PPH3, STN1, RRP8, SSS1, RRP1, SLU7, VTC5, ILT1, UBC13, GRX3, BMH2, TVP15, TRS85,
FOB1, YDR114C, MRX14, APC4, VBA4, DPB4, YDR131C, RGP1, RUB1, EKI1, GIR2, HOM2, NBP2, CWC15, TRM82, TAF10, UBC1, CSN9, NVJ3, SAS4, PLP1, ATC1, UPS3, HST4, MSS116,
CAB5, YDR209C, GCD6, TCP1, UPC2, HTB1, HTA1, ADK1, PRP42, FMN1, SNU56, YDR248C, YDR249C, MET32, CHL4, CTA1, RKM4, EXG2, PEX10, HEL2, GLO2, YDR274C, RNH202, RRP45, PHM6,
MRX10, DPP1, ZIP1, MGP12, NSE3, RTT103, BFR2, PRO1, GPI11, CPR5, PFU1, PMT7, SRB7, TFB1, SSF2, OMS1, HIM1, MCM21, PEP7, UTP4, YCG1, SKP1, RQC1, MRX8, MRPS28,
FCF1, YDR341C, SVF1, ATP22, TRP4, SPC110, SEM1, KEI1, YPR1, DXO1, VPS74, PHO92, LSM6, SDH6, YRA1, COI1, RPP2B, NKP1, EFT2, MUS81, NCB2, HPT1, URH1, ADE8, RRP17,
RPL12B, ARO80, RPN9, GPI17, LRS4, DOT1, APT2, RPS17B, UTP6, RPS18A, RMT2, TLG1, RPL27B, PRP3, SNM1, VPS52, VPS60, RSM28, PUF6, RPL37B, SAM2, LPP1, SLF1, FPR2, SPS2,
CAB1, KRE28, STL1, IRC4, YDR541C, RMD6, DLD3, YEL068C, AVT2, SOM1, PCM1, RPL12A, VMA8, BUD16, VMA3, GEA2, PMP2, UBC8, GCN4, GIM4, NOP16, PAC2, TMA20, NTF2, TIR1,
PRE1, SBH2, SRB4, YAT2, PHM8, MXR1, SPO73, CAJ1, TPA1, RSM18, JHD1, HOM3, GPP2, ICL1, ARG56, VTC1, ALD5, RPS24A, SBH1, MET6, IES5, RPS8B, MAM1, LSM4, RPL23B,
GLO3, NSA2, LCP5, VFA1, COM2, RPS26B, GLC7, YER137C, RTR1, MAG1, PEA2, YER152C, BUR6, BCK2, ADK2, RAD3, YER186C, COS4, SWP82, EMP47, FMP32, SEC53, RPL22B, HAC1, CAF16,
GYP8, YFL012W, AUA1, SMC1, SEC4, VTC2, LOC1, YPI1, RPN11, FAR7, MIC19, CSS2, PES4, HIS2, MET10, RPL2A, ERJ5, KEG1, KGD4, COS12, PAU11, ADH4, HXK2, RMR1, BRR6,
RAI1, TAD1, KAP114, TAN1, EMC4, OST5, SDT1, COG1, EMP24, DSD1, RPS26A, YGL185C, STR3, MND1, YGL176C, BUD13, ROK1, SPO74, YRB30, SUT1, YGL159W, RCK1, ARI1, TIP20, ROG1,
YGL138C, RPL1B, CEG1, MET13, RPS2, YGL118C, NSA1, RPL28, YGK1, USE1, SPC105, NBP35, YGL088W, MMS2, MAD1, MPC1, RPB9, PYC1, DUO1, PKP2, RAD6, OLE1, ERV14, TYW3, YGL039W,

Systematic name: YOR344C
Product: Tye7p
